Class: protein

Ligands:
1. KL044 (binding; pEC50 7.2; human; PMID 26174033)

Target: cryptochrome circadian regulator 1
Family: Circadian clock proteins
Genes: human CRY1; mouse Cry1; rat Cry1